EC 1.1.1.1: alcohol dehydrogenase (BRENDA) (part 6 of 39)

Substrates and products (continued):
- 2,3-butanediol + NAD+ -> acetoin + NADH + H+ (the enzyme is most active with 2,3-butanediol, preference for NADH in the reductive direction. Insertion of an RTX domain from the adenylate cyclase of Bordetella pertussis into a loop near the catalytic active site of the thermostable alcohol dehydrogenase D from Pyrococcus furiosus. The resultant chimera, beta-AdhD, gains the calcium-binding ability of the beta-roll, retains the thermostable activity of AdhD, and exhibits reduced overall alcohol dehydrogenase activity. The addition of calcium to beta-AdhD preferentially inhibits NAD+-dependent activity in comparison to NADP+-dependent activity. Calcium is a competitive inhibitor of AdhD, and the addition of the RTX domain introduces calcium-dependent noncompetitive inhibition to beta-AdhD affecting NAD+-dependent activity); Pyrococcus furiosus [Abdallah 2018]
- 2,3-butanediol + NAD+ <=> 3-hydroxy-2-butanone + NADH + H+; Pyrococcus furiosus [Campbell 2010]
- 2,3-butanediol + NAD+ <=> acetoin + NADH + H+ (272% of the activity with 1-phenylethanol); Thermococcus kodakarensis [Wu 2013]
- 2,3-butanediol + NADP+ -> 3-hydroxy-2-butanone + NADPH + H+; Pyrococcus furiosus [Campbell 2010]
- 2,3-butanediol + NADP+ -> acetoin + NADPH + H+; Pyrococcus furiosus [Solanki 2017]
- 2,3-butanediol + NADP+ -> acetoin + NADPH + H+ (the enzyme is most active with 2,3-butanediol, preference for NADH in the reductive direction. Isertion of an RTX domain from the adenylate cyclase of Bordetella pertussis into a loop near the catalytic active site of the thermostable alcohol dehydrogenase D from Pyrococcus furiosus. The resultant chimera, beta-AdhD, gains the calcium-binding ability of the beta-roll, retains the thermostable activity of AdhD, and exhibits reduced overall alcohol dehydrogenase activity. The addition of calcium to beta-AdhD preferentially inhibits NAD+-dependent activity in comparison to NADP+-dependent activity. Calcium is a competitive inhibitor of AdhD, and the addition of the RTX domain introduces calcium-dependent noncompetitive inhibition to beta-AdhD affecting NAD+-dependent activity); Pyrococcus furiosus [Abdallah 2018]
- 2,3-butanedione + NADH + H+ -> ? (activity is 1.6fold higher than with N-benzyl-3-pyrrolidinone); Magnusiomyces capitatus [Yamada-Onodera 2007]
- 2,3-pentanedione + NADH + H+ -> ? + NAD+ (5.5% of the activity with acetaldehyde); Petroselinum crispum [Liang 1990]
- 2,4-pentanediol + NAD+ -> ? (21% of the activity with (S)-N-benzyl-3-pyrrolidinol); Magnusiomyces capitatus [Yamada-Onodera 2007]
- 2,4-pentanediol + NAD+ -> ? (4% activity compared to cyclohexanol); Thermus sp. [Hoellrigl 2008]
- 2-(3,5-dimethylphenyl)propanal + NADH + H+ -> (S)-2-(3,5-dimethylphenyl)propanol + NAD+ (18 h, 99% yield, 90% enantiomeric excess); Saccharolobus solfataricus, Saccharolobus solfataricus P2 [Friest 2010]
- 2-(3-benzoylphenyl)propanal + NADH + H+ -> (S)-2-(3-benzoylphenyl)propanol + NAD+ (18 h, 85% yield, 95% enantiomeric excess); Saccharolobus solfataricus, Saccharolobus solfataricus P2 [Friest 2010]
- 2-(3-fluorobiphenyl-4-yl)propanal + NADH + H+ -> (S)-2-(3-(fluoro)biphenyl-4-yl)propanol + NAD+ (18 h, 77% yield, 97% enantiomeric excess); Saccharolobus solfataricus, Saccharolobus solfataricus P2 [Friest 2010]
- 2-(3-phenoxyphenyl)propanal + NADH + H+ -> (S)-2-((3-phenoxy)phenyl)propanol + NAD+ (18 h, 85% yield, 95% enantiomeric excess); Saccharolobus solfataricus, Saccharolobus solfataricus P2 [Friest 2010]
- 2-(4-isobutylphenyl)propanal + NADH + H+ -> (S)-2-(4-isobutylphenyl)propanol + NAD+ (18 h, 92% yield, 99% enantiomeric excess); Saccharolobus solfataricus, Saccharolobus solfataricus P2 [Friest 2010]
- 2-(4-trifluoromethylphenyl)propanal + NADH + H+ -> (S)-2-(4-trifluoromethyl)phenylpropanol + NAD+ (18 h, 55% yield, 98% enantiomeric excess); Saccharolobus solfataricus [Friest 2010]
- 2-(6-methoxynaphthalen-2-yl)propanal + NADH + H+ -> (S)-2-(6-methoxynaphthalen-2-yl)propan-1-ol + NAD+ (18 h, 96% yield, 98% enantiomeric excess); Saccharolobus solfataricus [Friest 2010]
- 2-(naphthalen-1-yl)propanal + NADH + H+ -> (S)-2-(naphthalen-1-yl)propanol + NAD+ (18 h, 90% yield, 80% enantiomeric excess); Saccharolobus solfataricus [Friest 2010]
- 2-(naphthalen-2-yl)propanal + NADH + H+ -> (S)-2-(naphthalen-2-yl)propanol + NAD+ (18 h, 57% yield, 94% enantiomeric excess); Saccharolobus solfataricus [Friest 2010]
- 2-[3-(2-phenyl-1,3-dioxolan-2-yl)phenyl]propanal + NADH + H+ -> (S)-2-(3-(2-phenyl-1,3-dioxolan-2-yl)phenyl)propanol + NAD+ (18 h, 95% yield, 61% enantiomeric excess); Saccharolobus solfataricus [Friest 2010]
- 2-acetylcyclohexanone + NADH + H+ <=> 2-acetylcyclohexanol + NAD+; [Candida] maris [Kawano 2011]
- 2-acetylcyclopentanone + NADH + H+ <=> 2-acetylcyclopentanol + NAD+; [Candida] maris [Kawano 2011]
- 2-acetylfuran + NADH + H+ <=> ? + NAD+; [Candida] maris [Kawano 2011]
- 2-acetylpyridine + NADH + H+ <=> (R)-1-(2-pyridyl)ethanol + NAD+; [Candida] maris [Kawano 2011]
- 2-acetylpyrrole + NADH + H+ -> 1-(1H-pyrrol-2-yl)ethanol + NAD+ (70% of activity with N-benzyl-3-pyrrolidinone); Devosia riboflavina [Kizaki 2008]
- 2-acetylpyrrole + NADH + H+ <=> ? + NAD+; [Candida] maris [Kawano 2011]
- 2-acetylthiazole + NADH + H+ <=> ? + NAD+; [Candida] maris [Kawano 2011]
- 2-acetylthiophene + NADH + H+ <=> ? + NAD+; [Candida] maris [Kawano 2011]
- 2-aminoethanol + NAD+ -> ?; Picrophilus torridus [Hess 2008]
- 2-butanol + NAD+ -> 2-butanone + NADH + H+; Corynebacterium glutamicum R, Aeropyrum pernix, Aeropyrum pernix ATCC 700893 / DSM 11879 / JCM 9820 / NBRC 100138 / K1, Geobacillus stearothermophilus, Geobacillus stearothermophilus DSM 2334 [Kotrbova-Kozak 2007, Hirakawa 2004, Guo 2019]
- 2-butanol + NAD+ -> 2-butanone + NADH + H+ (about 25% of activity with ethanol, ADH1); Neurospora crassa [Park 2007]
- 2-butanol + NAD+ <=> 2-butanone + NADH + H+; Rhodococcus ruber, Rhodococcus ruber DSM 44541 [Enugala 2020]
- 2-butanol + NAD+ <=> 2-butanone + NADH + H+ (39% activity compared to cyclohexanol; product: 4% activity compared to cyclohexanone); Thermus sp. [Hoellrigl 2008]
- 2-butanol + NAD+ <=> 2-butanone + NADH + H+ (activity is 3.7fold higher than with (S)-N-benzyl-3-pyrrolidinol); Magnusiomyces capitatus [Yamada-Onodera 2007]
- 2-butanol + NAD+ <=> 2-butanone + NADH + H+ (weak activity); Flavobacterium frigidimaris [Kazuoka 2007]
- 2-butanone + NADH + H+ -> butan-2-ol + NAD+ (2.8fold higher activity compared to activity with N-benzyl-3-pyrrolidinone); Devosia riboflavina [Kizaki 2008]
- 2-butanone + NADH + H+ <=> 2-butanol + NAD+; [Candida] maris [Kawano 2011]
- 2-butanone + NADH + H+ <=> 2-butanol + NAD+ (40% of the activity with N-benzyl-3-pyrrolidinone); Magnusiomyces capitatus [Yamada-Onodera 2007]
- 2-butanone + NADPH + H+ -> butan-2-ol + NADP+ (12.1% of the activity with 2-hydroxyacetophenone and NADPH); Candida parapsilosis [Nie 2007]
- 2-butene-1-ol + NAD+ -> ? + NADH; Rattus norvegicus, Zea mays [Julia 1987, Lai 1982]
- 2-chloro-1-(2,4-dichlorophenyl)ethan-1-one + NADH + H+ -> (1R)-2-chloro-1-(2,4-dichlorophenyl)ethan-1-ol + NAD+ (production of with (1R)-2-chloro-1-(2,4-dichlorophenyl)ethan-1-ol 99% enantiomeric excess); Pyrococcus furiosus [Zhu 2009]
- 2-chloro-1-(2,4-difluorophenyl)ethan-1-one + NADH + H+ -> (1R)-2-chloro-1-(2,4-fluorophenyl)ethan-1-ol + NAD+ (production of (1R)-2-chloro-1-(2,4-fluorophenyl)ethan-1-ol with 99% enantiomeric excess); Pyrococcus furiosus [Zhu 2009]
- 2-chloro-1-(4-fluorophenyl)ethan-1-one + NADH + H+ -> (1R)-2-chloro-1-(4-fluorophenyl)ethan-1-ol + NAD+ (production of (1R)-2-chloro-1-(4-fluorophenyl)ethan-1-ol with 98% enantiomeric excess); Pyrococcus furiosus [Zhu 2009]
- 2-chloroacetophenone + NADH + H+ <=> 1-(2-chlorophenyl)ethanol + NAD+ (low activity); [Candida] maris [Kawano 2011]
- 2-chlorocyclohexanone + NADH + H+ -> ? + NAD+ (3% activity compared to cyclohexanone); Thermus sp. [Hoellrigl 2008]
- 2-decalone + NADH + H+ -> ? + NAD+ (28% activity compared to cyclohexanone); Thermus sp. [Hoellrigl 2008]
- 2-decanol + NAD+ <=> 2-decanone + NADH + H+ (weak activity); Flavobacterium frigidimaris [Kazuoka 2007]
- 2-decanone + NADH -> (S)-2-decanol + NAD+ + H+ (product: 92% enantiomeric excess); Aeropyrum pernix [Hirakawa 2004]
- 2-deoxy-D-ribose + NAD+ -> ? + NADH; Homo sapiens [Ditlow 1984]
- 2-ethoxyethanol + NAD+ <=> 2-ethoxyacetaldehyde + NADH + H+; Saccharolobus solfataricus [Pennacchio 2009]
- 2-ethylhexan-1-ol + NAD+ -> 2-ethylhexanal + NADH (weak activity); Sporotrichum pulverulentum [Rudge 1986]
- 2-fluoro-1-(4-chlorophenyl)ethanone + propan-2-ol -> (1R)-2-fluoro-1-(4-chlorophenyl)ethanol + acetone (in presence of propan-2-ol at 10% v/v, reduction of fluorinated ketones is catalyzed without addition of NADH; product: 99% conversion, 98% enantiomeric excess); Rhodococcus ruber [Borzecka 2013]
- 2-fluoro-1-(4-fluorophenyl)ethanone + propan-2-ol -> (1R)-2-fluoro-1-(4-fluorophenyl)ethanol + acetone (in presence of propan-2-ol at 10% v/v, reduction of fluorinated ketones is catalyzed without addition of NADH; product: 99% conversion, 97% enantiomeric excess); Rhodococcus ruber [Borzecka 2013]
- 2-fluoro-1-(4-iodophenyl)ethanone + propan-2-ol -> (1R)-2-fluoro-1-(4-iodophenyl)ethanol + acetone (in presence of propan-2-ol at 10% v/v, reduction of fluorinated ketones is catalyzed without addition of NADH; product: 99% conversion, 99% enantiomeric excess); Rhodococcus ruber [Borzecka 2013]
- 2-fluoro-1-phenylethanone + propan-2-ol -> (1R)-2-fluoro-1-phenylethanol + acetone (in presence of propan-2-ol at 10% v/v, reduction of fluorinated ketones is catalyzed without addition of NADH; product: 99% conversion, 99% enantiomeric excess); Rhodococcus ruber [Borzecka 2013]
- 2-heptanol + NAD+ -> heptan-2-one + NADH + H+ (62% of the activity with 1-phenylethanol); Thermococcus kodakarensis [Wu 2013]
- 2-heptanol + NAD+ <=> 2-heptanone + NADH + H+ (63% activity compared to cyclohexanol; product: 5% activity compared to cyclohexanone); Thermus sp. [Hoellrigl 2008]
- 2-heptanol + NAD+ <=> 2-heptanone + NADH + H+ (weak activity); Flavobacterium frigidimaris [Kazuoka 2007]
- 2-heptanone + NADH + H+ -> (R)-2-heptanol + NAD+ (229% of the activity with phenyl trifluoromethyl ketone; product: 99% enantiomeric excess); Leifsonia sp. [Inoue 2005]
- 2-heptanone + NADH -> (S)-2-heptanol + NAD+ + H+ (product: 79% enantiomeric excess); Aeropyrum pernix [Hirakawa 2004]
- 2-heptanone + NADPH + H+ -> heptan-2-ol + NADP+ (6.8% of the activity with 2-hydroxyacetophenone and NADPH); Candida parapsilosis [Nie 2007]
- 2-hexanol + NAD+ -> 2-hexanone + NADH + H+ (activity is 11.2fold higher than with (S)-N-benzyl-3-pyrrolidinol); Magnusiomyces capitatus [Yamada-Onodera 2007]
- 2-hexanol + NAD+ <=> 2-hexanone + NADH + H+ (64% activity compared to cyclohexanol; product: 4% activity compared to cyclohexanone); Thermus sp. [Hoellrigl 2008]
- 2-hexanol + NAD+ <=> 2-hexanone + NADH + H+ (weak activity); Flavobacterium frigidimaris [Kazuoka 2007]
- 2-hexanone + NADH + H+ -> ? (activity is 1.6fold higher than with N-benzyl-3-pyrrolidinone); Magnusiomyces capitatus [Yamada-Onodera 2007]
- 2-hexanone + NADH + H+ -> hexan-2-ol + NAD+ (50.4fold higher activity compared to activity with N-benzyl-3-pyrrolidinone); Devosia riboflavina [Kizaki 2008]
- 2-hexanone + NADH + H+ <=> 2-hexanol + NAD+; [Candida] maris [Kawano 2011]
- 2-hexanone + NADH -> (S)-2-hexanol + NAD+ + H+ (product: 37% enantiomeric excess); Aeropyrum pernix [Hirakawa 2004]
- 2-hexanone + NADPH + H+ -> hexan-2-ol + NADP+ (5.9% of the activity with 2-hydroxyacetophenone and NADPH); Candida parapsilosis [Nie 2007]
- 2-hydroxyacetophenone + NADH + H+ -> (S)-1-phenyl-1,2-ethanediol + NAD+ (2.4% of the activity with NADPH); Candida parapsilosis [Nie 2007]
- 2-hydroxyacetophenone + NADPH + H+ -> (S)-1-phenyl-1,2-ethanediol + NADP+; Candida parapsilosis [Nie 2007]
- 2-hydroxymethylpyrene + NAD+ <=> 2-formylpyrene + NADH + H+; Homo sapiens [Kollock 2008]
- 2-mercaptoethanol + NAD+ -> ?; Oenococcus oeni [Elleuche 2013]
- 2-mercaptoethanol + NAD+ -> ? (11% activity compared to cyclohexanol); Thermus sp. [Hoellrigl 2008]
- 2-methoxybenzaldehyde + NADH + H+ -> 2-methoxybenzylalcohol + NAD+ (13% of the activity with 2,2,2-trifluoroacetophenone); Thermus thermophilus [Pennacchio 2008]
- 2-methoxybenzyl alcohol + NAD+ -> 2-methoxybenzaldehyde + NADH + H+ (25% of the activity with (S)-(-)-1-phenylethanol); Thermus thermophilus [Pennacchio 2008]
- 2-methoxyethanol + NAD+ <=> 2-methoxyacetaldehyde + NADH + H+; Ogataea angusta [Suwannarangsee 2012]
- 2-methyl-2,4-pentanediol + NAD+ -> ? (1% activity compared to cyclohexanol); Thermus sp. [Hoellrigl 2008]
- 2-methylbutan-1-ol + NAD+ -> ? + NADH; Scaptodrosophila lebanonensis [Winberg 1986]
- 2-methylbutyraldehyde + NADH + H+ -> 2-methylbutanol + NAD+ (1.4% of the activity with acetaldehyde); Cucumis melo [Manriquez 2006]
- 2-methylcyclohexanol + NAD+ <=> (+)-2-methylcyclohexanone + NADH + H+; Saccharolobus solfataricus [Rella 1987]
- 2-methylcyclohexanone + NADH + H+ -> 2-methylcyclohexanol + NAD+ (13% of the activity compared to 1-phenyl-1,2-propanedione); Sulfolobus acidocaldarius [Pennacchio 2013a]
- 2-methylcyclohexanone + NADH + H+ -> ? + NAD+ (46% activity compared to cyclohexanone); Thermus sp. [Hoellrigl 2008]
- 2-methylpropan-1-ol + NAD+ -> 2-methyl-propan-1-one + NADH; Scaptodrosophila lebanonensis, Triticum turgidum, Triticum monococcum, Sporotrichum pulverulentum, Zea mays [Winberg 1986, Langston 1980, Langston 1979, Rudge 1986, Osterman 1993]
- 2-methylpropan-1-ol + NAD+ -> 2-methyl-propan-1-one + NADH (weak activity); Zea mays [Lai 1982]
- 2-methylpropan-1-ol + NAD+ -> 2-methyl-propan-1-one + NADH + H+; Saccharomyces cerevisiae, Saccharomyces pastorianus [Pal 2009]
- 2-methylpropionaldehyde + NADH + H+ -> 2-methylpropanal + NAD+ (3.3% of the activity with acetaldehyde); Cucumis melo [Manriquez 2006]
- 2-nitrobenzaldehyde + NADH + H+ -> (2-nitrophenyl)methanol + NAD+ (33% of activity with N-benzyl-3-pyrrolidinone); Devosia riboflavina [Kizaki 2008]
- 2-nitrobenzaldehyde + NADH + H+ <=> 2-nitrobenzyl alcohol + NAD+ (low activity); [Candida] maris [Kawano 2011]
- 2-nonanol + NAD+ <=> 2-nonanone + NADH + H+ (weak activity); Flavobacterium frigidimaris [Kazuoka 2007]
- 2-nonanone + NADH -> (S)-2-nonanol + NAD+ + H+ (product: 95% enantiomeric excess); Aeropyrum pernix [Hirakawa 2004]
- 2-octanol + NAD+ <=> 2-octanone + NADH + H+ (43% activity compared to cyclohexanol; product: 4% activity compared to cyclohexanone); Thermus sp. [Hoellrigl 2008]
- 2-octanol + NAD+ <=> 2-octanone + NADH + H+ (low activity); Ogataea angusta [Suwannarangsee 2012]
- 2-octanol + NAD+ <=> 2-octanone + NADH + H+ (weak activity); Flavobacterium frigidimaris [Kazuoka 2007]
- 2-octanone + NADH + H+ <=> 2-octanol + NAD+; [Candida] maris [Kawano 2011]
- 2-octanone + NADH -> (S)-2-octanol + NAD+ + H+ (product: 92% enantiomeric excess); Aeropyrum pernix [Hirakawa 2004]
- 2-octanone + NADPH + H+ -> octan-2-ol + NADP+ (11.9% of the activity with 2-hydroxyacetophenone and NADPH); Candida parapsilosis [Nie 2007]
- 2-oxo-3-methylpentane + NADH -> 3-methylpentan-2-ol + NAD+; Carboxydothermus hydrogenoformans, Carboxydothermus hydrogenoformans Z-2901 / DSM 6008 [Zhou 2013]
- 2-oxo-3-phenylpropane + NADH -> 2-hydroxy-3-phenylpropane + NAD+; Carboxydothermus hydrogenoformans, Carboxydothermus hydrogenoformans Z-2901 / DSM 6008 [Zhou 2013]
- 2-oxo-4-methylpentane + NADH -> 4-methylpentan-2-ol + NAD+; Carboxydothermus hydrogenoformans [Zhou 2013]
- 2-oxo-butyric acid + NADH + H+ -> 2-hydroxybutyric acid + NAD+ (15% of activity with N-benzyl-3-pyrrolidinone); Devosia riboflavina [Kizaki 2008]
- 2-oxohexane + NADH -> 2-hydroxyhexane + NAD+; Carboxydothermus hydrogenoformans [Zhou 2013]
- 2-oxopentane + NADH -> 2-pentanol + NAD+; Carboxydothermus hydrogenoformans [Zhou 2013]
- 2-oxopentanoate + NADH + H+ <=> 2-hydroxypentanoate + NAD+ (low activity); [Candida] maris [Kawano 2011]
- 2-oxopropanal + NADH + H+ <=> ? + NAD+ (328% of the activity with acetoin); Thermococcus kodakarensis [Wu 2013]
- 2-pentanol + NAD+ -> 2-pentanone + NADH + H+; Aeropyrum pernix [Hirakawa 2004]
- 2-pentanol + NAD+ -> 2-pentanone + NADH + H+ (45% of activity with N-benzyl-3-pyrrolidinol); Devosia riboflavina, Devosia riboflavina KNK10702 [Kizaki 2008]
- 2-pentanol + NAD+ -> 2-pentanone + NADH + H+ (5.7% activity compared to ethanol); Thermoplasma acidophilum [Marino-Marmolejo 2009]
- 2-pentanol + NAD+ -> 2-pentanone + NADH + H+ (activity is 9fold higher than with (S)-N-benzyl-3-pyrrolidinol); Magnusiomyces capitatus [Yamada-Onodera 2007]
- 2-pentanol + NAD+ <=> 2-pentanone + NADH + H+ (low activity); Ogataea angusta [Suwannarangsee 2012]
- 2-pentanol + NAD+ <=> 2-pentanone + NADH + H+ (weak activity); Flavobacterium frigidimaris [Kazuoka 2007]
- 2-pentanone + NADH + H+ -> (S)-2-pentanol + NAD+ (product: 60% enantiomeric excess); Aeropyrum pernix [Hirakawa 2004]
- 2-pentanone + NADH + H+ -> 2-pentanol + NAD+; Acetobacter aceti, Gluconacetobacter diazotrophicus, Komagataeibacter medellinensis, Acetobacter senegalensis, Komagataeibacter xylinus, Komagataeibacter medellinensis NBRC 3288 [Shah 2018]
- 2-pentanone + NADH + H+ <=> 2-pentanol + NAD+; [Candida] maris [Kawano 2011]
- 2-pentanone + NADH + H+ <=> 2-pentanol + NAD+ (6% activity compared to cyclohexanol); Thermus sp. [Hoellrigl 2008]
- 2-pentanone + NADH + H+ <=> pentan-2-ol + NAD+; Equus caballus [Adolph 1991]
- 2-pentanone + NADPH + H+ -> pentan-2-ol + NADP+ (11.9% of the activity with 2-hydroxyacetophenone and NADPH); Candida parapsilosis [Nie 2007]
- 2-phenylcyclohexanone + NADH + H+ -> ? + NAD+ (2% activity compared to cyclohexanone); Thermus sp. [Hoellrigl 2008]
- 2-phenylethanol + NAD+ <=> 2-phenylethanone + NADH + H+ (57% activity compared to cyclohexanol); Thermus sp. [Hoellrigl 2008]
- 2-phenylethanol + NAD+ <=> phenylacetaldehyde + NADH + H+; Brevibacterium sp. [Hirano 2005]
- 2-phenylpropanal + NADH + H+ -> (S)-2-phenylpropanol + NAD+ (18 h, 74% yield, 98% enantiomeric excess); Saccharolobus solfataricus [Friest 2010]
- 2-phenylpropionaldehyde + NADH + H+ <=> 2-phenylpropanol + NAD+; Brevibacterium sp. [Hirano 2005]
- 2-propanol + NAD(P)+ -> acetone + NAD(P)H; Saccharomyces cerevisiae, Thermoanaerobacter brockii [Miroliaei 2002]
- 2-propanol + NAD+ -> 2-propanone + NADH; Fragaria x ananassa, Picrophilus torridus [Koutsompogeras 2006, Hess 2008]
- 2-propanol + NAD+ -> 2-propanone + NADH (54% of the activity with 2-phenylethanol); Brevibacterium sp. [Hirano 2005]
- 2-propanol + NAD+ -> 2-propanone + NADH + H+; Methylorubrum extorquens, Saccharolobus solfataricus, Saccharolobus solfataricus DSM 1617, Parageobacillus thermoglucosidasius [Koutsompogeras 2006, Raia 1996, Raia 2001, Jeon 2008]
- 2-propanol + NAD+ -> 2-propanone + NADH + H+ (73.5% activity compared to ethanol); Thermoplasma acidophilum [Marino-Marmolejo 2009]
- 2-propanol + NAD+ -> 2-propanone + NADH + H+ (activity is 3.1fold higher than with (S)-N-benzyl-3-pyrrolidinol); Magnusiomyces capitatus [Yamada-Onodera 2007]
- 2-propanol + NAD+ -> acetone + NADH; Saccharomyces cerevisiae [Vanni 2002]
- 2-propanol + NAD+ -> acetone + NADH + H+; Thermus thermophilus, Thermus thermophilus HB27 / ATCC BAA-163 / DSM 7039, Saccharomyces cerevisiae, Saccharomyces pastorianus, Saccharomyces pastorianus Y379-50, Aeropyrum pernix, Aeropyrum pernix ATCC 700893 / DSM 11879 / JCM 9820 / NBRC 100138 / K1 [Pennacchio 2008, Pal 2009, Hirakawa 2004]
- 2-propanol + NAD+ -> acetone + NADH + H+ (about 50% of activity with ethanol, ADH1); Neurospora crassa, Neurospora crassa DSM 1257 [Park 2007]
- 2-propanol + NAD+ <=> 2-propanone + NADH + H+; Ogataea angusta [Suwannarangsee 2012]
- 2-propanol + NAD+ <=> 2-propanone + NADH + H+ (6% activity compared to cyclohexanol); Thermus sp. [Hoellrigl 2008]
- 2-propanol + NAD+ <=> acetone + NADH + H+; Flavobacterium frigidimaris, Flavobacterium frigidimaris KUC-1 [Kazuoka 2007]
- 2-propanol + NAD+ <=> propanone + NADH + H+; Corynebacterium glutamicum R [Kotrbova-Kozak 2007]
- 2-propanol + NAD+ => aceton + NADH + H+ (product: irreversible, no measurable activity with acetone); Geobacillus stearothermophilus [Pennacchio 2013b]
- 2-propanol + NAD+ => acetone + NADH + H+; Leifsonia sp. [Inoue 2005]
- 3',4'-dimethoxyphenylacetone + NADH + H+ -> 1-(3,4-dimethoxyphenyl)propan-2-ol + NAD+ (24% of the activity with phenyl trifluoromethyl ketone); Leifsonia sp. [Inoue 2005]
- 3'-bromoacetophenone + NADH + H+ -> 1-(3-bromophenyl)ethanol + NAD+ (151% of the activity with phenyl trifluoromethyl ketone); Leifsonia sp. [Inoue 2005]
- 3'-chloroacetophenone + NADH + H+ -> 1-(3-chlorophenyl)ethanol + NAD+ (70% of the activity with phenyl trifluoromethyl ketone); Leifsonia sp. [Inoue 2005]
- 3'-methoxyacetophenone + NADH + H+ -> 1-(3-methoxyphenyl)ethanol + NAD+ (51% of the activity with phenyl trifluoromethyl ketone); Leifsonia sp. [Inoue 2005]
- 3,3,5-trimethylcyclohexanone + NADH + H+ -> ? + NAD+ (2% activity compared to cyclohexanone); Thermus sp. [Hoellrigl 2008]
- 3,4-dihydro-retinol + NAD+ <=> 3,4-dihydro-retinal; Homo sapiens [Martras 2004a]
- 3,4-dimethylbenzyl alcohol + NAD+ <=> 3,4-dimethylbenzaldehyde + NADH + H+ (45% activity compared to cyclohexanol); Thermus sp., Thermus sp. ATN1 [Hoellrigl 2008]
- 3,4-hexanedione + NADH + H+ -> ? (77% of the activity with N-benzyl-3-pyrrolidinone); Magnusiomyces capitatus [Yamada-Onodera 2007]
- 3,4-methylenedioxyphenyl acetone + NADH -> (S)-(3,4-methylenedioxyphenyl)-2-propanol + NAD+ + H+; Zygosaccharomyces rouxii [Vicenzi 1997]
- 3,5-dimethylcyclohexanol + NAD+ <=> 3,5-dimethylcyclohexanone + NADH + H+ (1% activity compared to cyclohexanol); Thermus sp. [Hoellrigl 2008]
- 3-acetylpyridine + NADH + H+ -> 1-pyridin-3-ylethanol + NAD+ (7.9fold higher activity compared to activity with N-benzyl-3-pyrrolidinone); Devosia riboflavina [Kizaki 2008]
- 3-acetylpyridine + NADH + H+ <=> (R)-1-(3-pyridyl)ethanol + NAD+; [Candida] maris [Kawano 2011]
- 3-aminobenzyl alcohol + NAD+ <=> 3-aminobenzaldehyde + NADH + H+ (8% activity compared to cyclohexanol); Thermus sp. [Hoellrigl 2008]
- 3-bromobenzyl alcohol + NAD+ -> 3-bromobenzaldehyde + NADH + H+; Saccharolobus solfataricus [Raia 1996]
- 3-bromobenzylalcohol + NAD+ -> 3-bromobenzaldehyde + NADH + H+; Saccharolobus solfataricus [Raia 2001]
- 3-butene-1-ol + NAD+ -> ? + NADH; Zea mays [Lai 1982]
- 3-chloro-2-butanone + NADH + H+ -> 3-chlorobutan-2-ol + NAD+ (151% of the activity with phenyl trifluoromethyl ketone); Leifsonia sp. [Inoue 2005]
- 3-chlorobenzaldehyde + NADH + H+ <=> 3-chlorobenzyl alcohol + NAD+; [Candida] maris [Kawano 2011]
- 3-heptanol + NAD+ <=> 3-heptanone + NADH + H+ (93% of the activity with 2-propanol); Leifsonia sp. [Inoue 2005]
- 3-hydroxy-2-butanone + NADH + H+ <=> 2,3-butanediol + NAD+; Pyrococcus furiosus [Campbell 2010]
- 3-hydroxy-2-butanone + NADPH + H+ <=> 2,3-butanediol + NADP+; Pyrococcus furiosus [Campbell 2010]
- 3-methoxy-1-phenylpropan-1-one + NADH -> 3-methoxy-1-phenylpropan-1-ol + NAD+; Carboxydothermus hydrogenoformans [Zhou 2013]
- 3-methoxybenzaldehyde + NADH + H+ -> 3-methoxybenzylalcohol + NAD+ (14% of the activity with 2,2,2-trifluoroacetophenone); Thermus thermophilus [Pennacchio 2008]
- 3-methoxybenzaldehyde + NADH + H+ <=> 3-methoxybenzyl alcohol + NAD+; Thermus thermophilus [Pennacchio 2008]
- 3-methoxybenzyl alcohol + NAD+ -> 3-methoxybenzaldehyde + NADH + H+; Saccharolobus solfataricus [Raia 1996]
- 3-methoxybenzyl alcohol + NAD+ -> 3-methoxybenzaldehyde + NADH + H+ (13% of the activity with (S)-(-)-1-phenylethanol); Thermus thermophilus, Thermus thermophilus HB27 / ATCC BAA-163 / DSM 7039 [Pennacchio 2008]
- 3-methoxybenzylalcohol + NAD+ -> 3-methoxybenzaldehyde + NADH + H+; Saccharolobus solfataricus [Raia 2001]
- 3-methyl-1-butanol + NAD+ -> ? + NADH; Equus caballus [Weinhold 1995]
- 3-methyl-2-cyclohexenone + NADH + H+ -> ? + NAD+ (1% activity compared to cyclohexanone); Thermus sp. [Hoellrigl 2008]
- 3-methylbutan-1-ol + NAD+ -> 3-methyl-butan-1-one + NADH + H+; Saccharomyces cerevisiae, Saccharomyces pastorianus [Pal 2009]
- 3-methylbutan-2-ol + NAD+ -> 3-methylbutan-2-one + NADH (R-(-)-3-methylbutan-2-ol and S-(+)-3-methylbutan-2-ol); Scaptodrosophila lebanonensis [Winberg 1986]
- 3-methylbutan-2-one + NADH + H+ -> 3-methylbutan-2-ol + NAD+; Saccharolobus solfataricus [Trincone 1990]
- 3-methylbutan-2-one + NADH + H+ <=> 3-methyl-2-butanol + NAD+; [Candida] maris [Kawano 2011]
- 3-methylbutan-2-one + NADH -> 3-methylbutan-2-ol + NAD+; Saccharolobus solfataricus [Rella 1987]

References:
[Ditlow 1984] Ditlow, C.C.; Holmquist, B.; Morelock, M.M.; Vallee, B.L. Physical and enzymatic properties of a class II alcohol dehydrogenase isozyme of human liver: pi-ADH (1984), Biochemistry, 23, 6363-6368.
[Adolph 1991] Adolph, H.W.; Maurer, P.; Schneider-Bernloehr, H.; Sartorius, C.; Zeppezauer, M. Substrate specificity and stereoselectivity of horse liver alcohol dehydrogenase. Kinetic evaluation of binding and activation parameters controlling the catalytic cycles of unbranched, acyclic secondary alcohols and ketones as substrates of the native and active-site-specific Co(II)-substituted enzyme (1991), Eur. J. Biochem., 201, 615-625.
[Julia 1987] Julia, P.; Farres, J.; Pares, X. Characterization of three isoenzymes of rat alcohol dehydrogenase. Tissue distribution and physical and enzymatic properties (1987), Eur. J. Biochem., 162, 179-189.
[Winberg 1986] Winberg, J.O.; Hovik, R.; McKinley-McKee, J.S.; Juan, E.; Gonzalez-Duarte, R. Biochemical properties of alcohol dehydrogenase from Drosophila lebanonensis (1986), Biochem. J., 235, 481-490.
[Rella 1987] Rella, R.; Raia, C.A.; Pensa, M.; Pisani, F.M.; Gambacorta, A.; de Rosa, M.; Rossi, M. A novel archaebacterial NAD+-dependent alcohol dehydrogenase. Purification and properties (1987), Eur. J. Biochem., 167, 475-479.
[Liang 1990] Liang, Z.Q.; Hayase, F.; Nishimura, T.; Kato, H. Purification and characterization of NAD-dependent alcohol dehydrogenase and NADH-dependent 2-oxoaldehyde reductase from parsley (1990), Agric. Biol. Chem., 54, 1717-1719.
[Lai 1982] Lai, Y.K.; Chandlee, J.M.; Scandalios, J.G. Purification and characterization of three non-allelic alcohol dehydrogenase isoenzymes in maize (1982), Biochim. Biophys. Acta, 706, 9-18.
[Langston 1980] Langston, P.J.; Pace, C.N.; Hart, G.E. Wheat alcohol dehydrogenase iszymes. Purification, characterization, and gene expression (1980), Plant Physiol., 65, 518-522.
[Langston 1979] Langston, P.J.; Hart, G.E.; Pace, C.N. Purification and partial characterization of alcohol dehydrogenase from wheat (1979), Arch. Biochem. Biophys., 196, 611-618.
[Rudge 1986] Rudge, J.; Bickerstaff, G.F. Purification and properties of an alcohol dehydrogenase from Sporotrichum pulverulentum (1986), Enzyme Microb. Technol., 8, 120-124.
[Weinhold 1995] Weinhold, E.G.; Benner, S.A. Engineering yeast alcohol dehydrogenase. Replacing Trp54 by Leu broadens substrate specificity (1995), Protein Eng., 8, 457-461.
[Osterman 1993] Osterman, J.C.; Chiang, Y.; Markwell, J. Characterization of mutation-induced changes in the maize (Zea mays L.) ADH1-1S1108 alcohol dehydrogenase (1993), Biochem. Genet., 31, 497-506.
[Martras 2004a] Martras, S.; Alvarez, R.; Gallego, O.; Dominguez, M.; de Lera, A.R.; Farres, J.; Pares, X. Kinetics of human alcohol dehydrogenase with ring-oxidized retinoids: effect of Tween 80 (2004), Arch. Biochem. Biophys., 430, 210-217.
[Miroliaei 2002] Miroliaei, M.; Nemat-Gorgani, M. Effect of organic solvents on stability and activity of two related alcohol dehydrogenases: a comparative study (2002), Int. J. Biochem. Cell Biol., 34, 169-175.
[Vanni 2002] Vanni, A.; Anfossi, L.; Pessione, E.; Giovannoli, C. Catalytic and spectroscopic characterisation of a copper-substituted alcohol dehydrogenase from yeast (2002), Int. J. Biol. Macromol., 30, 41-45.
[Vicenzi 1997] Vicenzi, J.T.; Zmijewski, M.J.; Reinhard, M.R.; Landen, B.E.; Muth, W.L.; Marler, P.G. Large-scale stereoselective enzymatic ketone reduction with in-situ product removal via polymeric adsorbent resins (1997), Enzyme Microb. Technol., 20, 494-499.
[Inoue 2005] Inoue, K.; Makino, Y.; Itoh, N. Purification and characterization of a novel alcohol dehydrogenase from Leifsonia sp. strain S749: a promising biocatalyst for an asymmetric hydrogen transfer bioreduction (2005), Appl. Environ. Microbiol., 71, 3633-3641.
[Kazuoka 2007] Kazuoka, T.; Oikawa, T.; Muraoka, I.; Kuroda, S.; Soda, K. A cold-active and thermostable alcohol dehydrogenase of a psychrotorelant from Antarctic seawater, Flavobacterium frigidimaris KUC-1 (2007), Extremophiles, 11, 257-267.
[Koutsompogeras 2006] Koutsompogeras, P.; Kyriacou, A.; Zabetakis, I. Characterizing NAD-dependent alcohol dehydrogenase enzymes of Methylobacterium extorquens and strawberry (Fragaria x ananassa cv. Elsanta) (2006), J. Agric. Food Chem., 54, 235-242.
[Hirano 2005] Hirano, J.; Miyamoto, K.; Ohta, H. Purification and characterization of the alcohol dehydrogenase with a broad substrate specificity originated from 2-phenylethanol-assimilating Brevibacterium sp. KU 1309 (2005), J. Biosci. Bioeng., 100, 318-322.
[Manriquez 2006] Manriquez, D.; El-Sharkawy, I.; Flores, F.B.; El-Yahyaoui, F.; Regad, F.; Bouzayen, M.; Latche, A.; Pech, J.C. Two highly divergent alcohol dehydrogenases of melon exhibit fruit ripening-specific expression and distinct biochemical characteristics (2006), Plant Mol. Biol., 61, 675-685.
[Raia 1996] Raia, C.A.; Caruso, C.; Marino, M.; Vespa, N.; Rossi, M. Activation of Sulfolobus solfataricus alcohol dehydrogenase by modification of cysteine residue 38 with iodoacetic acid (1996), Biochemistry, 35, 638-647.
[Trincone 1990] Trincone, A.; Lama, L.; Rella, R.; D'Auria, S.; Raia, C.A.; Nicolaus, B. Determination of hydride transfer stereospecificity of NADH-dependent alcohol-aldehyde/ketone oxidoreductase from Sulfolobus solfataricus (1990), Biochim. Biophys. Acta, 1041, 94-96.
[Raia 2001] Raia, C.A.; Giordano, A.; Rossi, M. Alcohol dehydrogenase from Sulfolobus solfataricus (2001), Methods Enzymol., 331, 176-195.
[Nie 2007] Nie, Y.; Xu, Y.; Mu, X.Q.; Wang, H.Y.; Yang, M.; Xiao, R. Purification, characterization, gene cloning, and expression of a novel alcohol dehydrogenase with anti-prelog stereospecificity from Candida parapsilosis (2007), Appl. Environ. Microbiol., 73, 3759-3764.
[Pennacchio 2008] Pennacchio, A.; Pucci, B.; Secundo, F.; La Cara, F.; Rossi, M.; Raia, C.A. Purification and characterization of a novel recombinant highly enantioselective short-chain NAD(H)-dependent alcohol dehydrogenase from Thermus thermophilus (2008), Appl. Environ. Microbiol., 74, 3949-3958.
[Kotrbova-Kozak 2007] Kotrbova-Kozak, A.; Kotrba, P.; Inui, M.; Sajdok, J.; Yukawa, H. Transcriptionally regulated adhA gene encodes alcohol dehydrogenase required for ethanol and n-propanol utilization in Corynebacterium glutamicum R (2007), Appl. Microbiol. Biotechnol., 76, 1347-1356.
[Park 2007] Park, Y.C.; San, K.Y.; Bennett, G.N. Characterization of alcohol dehydrogenase 1 and 3 from Neurospora crassa FGSC2489 (2007), Appl. Microbiol. Biotechnol., 76, 349-356.
[Hess 2008] Hess, M.; Antranikian, G. Archaeal alcohol dehydrogenase active at increased temperatures and in the presence of organic solvents (2008), Appl. Microbiol. Biotechnol., 77, 1003-1013.
[Yamada-Onodera 2007] Yamada-Onodera, K.; Fukui, M.; Tani, Y. Purification and characterization of alcohol dehydrogenase reducing N-benzyl-3-pyrrolidinone from Geotrichum capitatum (2007), J. Biosci. Bioeng., 103, 174-178.
[Kizaki 2008] Kizaki, N.; Yasohara, Y.; Nagashima, N.; Hasegawa, J. Characterization of novel alcohol dehydrogenase of Devosia riboflavina involved in stereoselective reduction of 3-pyrrolidinone derivatives (2008), J. Mol. Catal. B, 51, 73-80.
[Hoellrigl 2008] Hoellrigl, V.; Hollmann, F.; Kleeb, A.C.; Buehler, K.; Schmid, A. TADH, the thermostable alcohol dehydrogenase from Thermus sp. ATN1: a versatile new biocatalyst for organic synthesis (2008), Appl. Microbiol. Biotechnol., 81, 263-273.
[Pal 2009] Pal, S.; Park, D.H.; Plapp, B.V. Activity of yeast alcohol dehydrogenases on benzyl alcohols and benzaldehydes: characterization of ADH1 from Saccharomyces carlsbergensis and transition state analysis (2009), Chem. Biol. Interact., 178, 16-23.
[Pennacchio 2009] Pennacchio, A.; Esposito, L.; Zagari, A.; Rossi, M.; Raia, C.A. Role of Tryptophan 95 in substrate specificity and structural stability of Sulfolobus solfataricus alcohol dehydrogenase (2009), Extremophiles, 13, 751-761.
[Jeon 2008] Jeon, Y.J.; Fong, J.C.; Riyanti, E.I.; Neilan, B.A.; Rogers, P.L.; Svenson, C.J. Heterologous expression of the alcohol dehydrogenase (adhI) gene from Geobacillus thermoglucosidasius strain M10EXG (2008), J. Biotechnol., 135, 127-133.
[Marino-Marmolejo 2009] Marino-Marmolejo, E.N.; De Leon-Rodriguez, A.; de la Rosa, A.P.; Santos, L. Heterologous expression and characterization of an alcohol dehydrogenase from the archeon Thermoplasma acidophilum (2009), Mol. Biotechnol., 42, 61-67.
[Kollock 2008] Kollock, R.; Frank, H.; Seidel, A.; Meinl, W.; Glatt, H. Oxidation of alcohols and reduction of aldehydes derived from methyl- and dimethylpyrenes by cDNA-expressed human alcohol dehydrogenases (2008), Toxicology, 245, 65-75.
[Pennacchio 2013a] Pennacchio, A.; Sannino, V.; Sorrentino, G.; Rossi, M.; Raia, C.A.; Esposito, L. Biochemical and structural characterization of recombinant short-chain NAD(H)-dependent dehydrogenase/reductase from Sulfolobus acidocaldarius highly enantioselective on diaryl diketone benzil (2013), Appl. Microbiol. Biotechnol., 97, 3949-3964.
[Suwannarangsee 2012] Suwannarangsee, S.; Kim, S.; Kim, O.C.; Oh, D.B.; Seo, J.W.; Kim, C.H.; Rhee, S.K.; Kang, H.A.; Chulalaksananukul, W.; Kwon, O. Characterization of alcohol dehydrogenase 3 of the thermotolerant methylotrophic yeast Hansenula polymorpha (2012), Appl. Microbiol. Biotechnol., 96, 697-709.
[Elleuche 2013] Elleuche, S.; Fodor, K.; Klippel, B.; von der Heyde, A.; Wilmanns, M.; Antranikian, G. Structural and biochemical characterisation of a NAD+-dependent alcohol dehydrogenase from Oenococcus oeni as a new model molecule for industrial biotechnology applications (2013), Appl. Microbiol. Biotechnol., 97, 8963-8975.
[Kawano 2011] Kawano, S.; Yano, M.; Hasegawa, J.; Yasohara, Y. Purification and characterization of an NADH-dependent alcohol dehydrogenase from Candida maris for the synthesis of optically active 1-(pyridyl)ethanol derivatives (2011), Biosci. Biotechnol. Biochem., 75, 1055-1060.
[Zhou 2013] Zhou, S.; Zhang, S.C.; Lai, D.Y.; Zhang, S.L.; Chen, Z.M. Biocatalytic characterization of a short-chain alcohol dehydrogenase with broad substrate specificity from thermophilic Carboxydothermus hydrogenoformans (2013), Biotechnol. Lett., 35, 359-365.
[Pennacchio 2013b] Pennacchio, A.; Rossi, M.; Raia, C.A. Synthesis of cinnamyl alcohol from cinnamaldehyde with Bacillus stearothermophilus alcohol dehydrogenase as the isolated enzyme and in recombinant E. coli cells (2013), Appl. Biochem. Biotechnol., 170, 1482-1490.
[Friest 2010] Friest, J.A.; Maezato, Y.; Broussy, S.; Blum, P.; Berkowitz, D.B. Use of a robust dehydrogenase from an archael hyperthermophile in asymmetric catalysis-dynamic reductive kinetic resolution entry into (S)-profens (2010), J. Am. Chem. Soc., 132, 5930-5931.
[Hirakawa 2004] Hirakawa, H.; Kamiya, N.; Kawarabayashi, Y.; Nagamune, T. Properties of an alcohol dehydrogenase from the hyperthermophilic archaeon Aeropyrum pernix K1 (2004), J. Biosci. Bioeng., 97, 202-206.
[Wu 2013] Wu, X.; Zhang, C.; Orita, I.; Imanaka, T.; Fukui, T.; Xing, X.H. Thermostable alcohol dehydrogenase from Thermococcus kodakarensis KOD1 for enantioselective bioconversion of aromatic secondary alcohols (2013), Appl. Environ. Microbiol., 79, 2209-2217.
[Borzecka 2013] Borzecka, W.; Lavandera, I.; Gotor, V. Synthesis of enantiopure fluorohydrins using alcohol dehydrogenases at high substrate concentrations (2013), J. Org. Chem., 78, 7312-7317.
[Abdallah 2018] Abdallah, W.; Solanki, K.; Banta, S. Insertion of a calcium-responsive beta-roll domain into a thermostable alcohol dehydrogenase enables tunable control over cofactor selectivity (2018), ACS Catal., 8, 1602-1613 .
[Campbell 2010] Campbell, E.; Wheeldon, I.; Banta, S. Broadening the cofactor specificity of a thermostable alcohol dehydrogenase using rational protein design introduces novel kinetic transient behavior (2010), Biotechnol. Bioeng., 107, 763-774 .
[Zhu 2009] Zhu, D.; Hyatt, B.; Hua, L. Enzymatic hydrogen transfer reduction of alpha-chloro aromatic ketones catalyzed by a hyperthermophilic alcohol dehydrogenase (2009), J. Mol. Catal. B, 56, 272-276 .
[Solanki 2017] Solanki, K.; Abdallah, W.; Banta, S. Engineering the cofactor specificity of an alcohol dehydrogenase via single mutations or insertions distal to the 2'-phosphate group of NADP(H) (2017), Protein Eng. Des. Sel., 30, 373-380 .
[Enugala 2020] Enugala, T.; Morato, M.; Kamerlin, S.; Widersten, M. The role of substrate-coenzyme crosstalk in determining turnover rates in Rhodococcus ruber alcohol dehydrogenase (2020), ACS Catal., 10, 9115-9128 .
[Shah 2018] Shah, S.; Agera, R.; Sharma, P.; Sunder, A.; Bajwa, H.; James, H.; Gaikaiwari, R.; Wangikar, P. Development of biotransformation process for asymmetric reduction with novel anti-Prelog NADH-dependent alcohol dehydrogenases (2018), Process Biochem., 70, 71-78 .
[Guo 2019] Guo, X.; Feng, Y.; Wang, X.; Liu, Y.; Liu, W.; Li, Q.; Wang, J.; Xue, S.; Zhao, Z.K. Characterization of the substrate scope of an alcohol dehydrogenase commonly used as methanol dehydrogenase (2019), Bioorg. Med. Chem. Lett., 29, 1446-1449 .